Operon: yjcO
Organism: Escherichia coli K-12 MG1655
Source: RegulonDB 14.5
Location: 4296436-4297125, reverse strand
Promoter sequences: the transcription start is the capital letter

Genes in order:
1. yjcO (b4078): Sel1 repeat-containing protein YjcO

Transcription units:
- yjcO; repressed by Nac. Weak evidence.
